Relations of Homo sapiens MIR6850 in Comparative Toxicogenomics Database, through Pathway Commons

MIR6850 is affected by chromium(6+) [PMID 35101437]; sodium arsenite [PMID 34032870].